O-GlcNAc Signaling in Cancer Metabolism and Epigenetics
O-GlcNAc Signaling in Cancer Metabolism and Epigenetics. Jay Prakash Singh, et al. Cancer Lett. ;356(2):244-250. PMC4208982, F1

Glucose (Glc) uptaken by cells is mainly used in glycogen synthesis and glycolysis pathways. 2~5% of glucose fluxes into hexosamine pathway through the conversion of fructose-6-phosphate (Fru-6P) to glucosamine-6-phosphate (GlcN-6P) by a rate-limiting enzyme glutamine:fructose-6-phosphate amidotransferase (GFAT). Subsequent acetylation and uridylation of GlcN-6P produce UDP-GlcNAc as a substrate for protein glycosylation. O-GlcNAc transferase (OGT) and O-GlcNAcase (OGA) catalyze the addition and removal of O-GlcNAc on proteins, respectively.
